Pathway: L-leucine biosynthesis
Organism: Rickettsia conorii (strain ATCC VR-613 / Malish 7)

Class: Amino-acid biosynthesis

Sub-pathway: L-leucine from 3-methyl-2-oxobutanoate
Step 4 of 4: Probable branched-chain-amino-acid aminotransferase, gene ilvE (RC0594), UniProt Q92I26, EC 2.6.1.42
  L-leucine + 2-oxoglutarate = 4-methyl-2-oxopentanoate + L-glutamate [RHEA:18321]
  L-isoleucine + 2-oxoglutarate = (S)-3-methyl-2-oxopentanoate + L-glutamate [RHEA:24801]
  L-valine + 2-oxoglutarate = 3-methyl-2-oxobutanoate + L-glutamate [RHEA:24813]
  Cofactors: pyridoxal 5'-phosphate
  Function: Acts on leucine, isoleucine and valine.
